Glycosylphosphatidylinositol-anchor biosynthesis in Aspergillus oryzae (strain ATCC 42149 / RIB 40) (Yellow koji mold)

Class: Glycolipid biosynthesis

Member: GPI mannosyltransferase 3, gene gpi10, UniProt Q2UH15, EC 2.4.1.-
  Location: Endoplasmic reticulum membrane; Multi-pass membrane protein
  Function: Mannosyltransferase involved in glycosylphosphatidylinositol-anchor biosynthesis. Transfers the third mannose to Man2-GlcN-acyl-PI during GPI precursor assembly (By similarity).
Member: GPI mannosyltransferase 1, gene gpi14, UniProt Q2TXB8, EC 2.4.1.-
  Location: Endoplasmic reticulum membrane; Multi-pass membrane protein
  Function: Mannosyltransferase involved in glycosylphosphatidylinositol-anchor biosynthesis. Transfers the first alpha-1,4-mannose to GlcN-acyl-PI during GPI precursor assembly. Required for cell wall integrity (By similarity).
Member: GPI mannosyltransferase 2, gene gpi18, UniProt Q2UJS7, EC 2.4.1.-
  Location: Endoplasmic reticulum membrane; Multi-pass membrane protein
  Function: Mannosyltransferase involved in glycosylphosphatidylinositol-anchor biosynthesis. Transfers the second mannose to the glycosylphosphatidylinositol during GPI precursor assembly (By similarity).
Member: GPI-anchored wall transfer protein 1, gene gwt1, UniProt Q2UQH4, EC 2.3.-.-
  Location: Endoplasmic reticulum membrane; Multi-pass membrane protein
  Function: Probable acetyltransferase, which acetylates the inositol ring of phosphatidylinositol during biosynthesis of GPI-anchor.
Member: GPI ethanolamine phosphate transferase 2, gene las21, UniProt Q2U9J2, EC 2.-.-.-
  Location: Endoplasmic reticulum membrane; Multi-pass membrane protein
  Function: Ethanolamine phosphate transferase involved in glycosylphosphatidylinositol-anchor biosynthesis. Transfers ethanolamine phosphate to the GPI second mannose (By similarity).
Member: GPI ethanolamine phosphate transferase 1, gene mcd4, UniProt Q2U0S9, EC 2.-.-.-
  Location: Endoplasmic reticulum membrane; Multi-pass membrane protein
  Function: Ethanolamine phosphate transferase involved in glycosylphosphatidylinositol-anchor biosynthesis. Transfers ethanolamine phosphate to the first alpha-1,4-linked mannose of the glycosylphosphatidylinositol precursor of GPI-anchor (By similarity).
Member: Protein pbn1, gene pbn1, UniProt Q2U910
  Location: Endoplasmic reticulum membrane; Single-pass type III membrane protein
  Function: Required for proper folding and/or the stability of a subset of proteins in the endoplasmic reticulum. Component of glycosylphosphatidylinositol-mannosyltransferase 1 which transfers the first of the 4 mannoses in the GPI-anchor precursors during GPI-anchor biosynthesis. Probably acts by stabilizing the mannosyltransferase gpi14 (By similarity).
Member: GPI mannosyltransferase 4, gene smp3, UniProt Q2UTP0, EC 2.4.1.-
  Location: Endoplasmic reticulum membrane; Multi-pass membrane protein
  Function: Alpha-1,2-mannosyltransferase involved in glycosylphosphatidylinositol-anchor biosynthesis. Transfers a fourth mannose to trimannosyl-GPIs during GPI precursor assembly. The presence of a fourth mannose in GPI is essential in fungi (By similarity).
